SNARE complex (Stx4, Vamp8, Snap23)
Mus musculus, CORUM

SNARE (N-ethylmaleimide-sensitive factor attachment protein receptor) complexes are responsible for membrane fusion in the secretory pathway.VAMP8/endobrevin is a major player in regulated exocytosis of the exocrine pancreas (pancreatic acinar cells). It is enriched on the membrane of zymogen granules.

Functions: vesicle fusion; synaptic vesicle transport; synaptic vesicle exocytosis
Cell line: liver, pancreas
Purification: coimmunoprecipitation; affinity chromatography technologies
Reference: PMID 15363411

Subunits (3):
- Stx4a (syntaxin 4A (placental)): Syntaxin-4
- Vamp8 (vesicle-associated membrane protein 8): Vesicle-associated membrane protein 8
- Snap23 (synaptosomal-associated protein 23): Synaptosomal-associated protein 23
